Tlr9 (MGI:MGI:1932389)
Organism: Mus musculus
Type: Gene Ontology causal activity model

Annotated activities:
- Tlr9 acts causally upstream of or within regulation of protein phosphorylation [direct assay: PMID 24740015]
- Tlr9 acts causally upstream of or within negative regulation of ERK1 and ERK2 cascade [genetic interaction: PMID 23109291]
- Tlr9 acts causally upstream of or within cellular response to chloroquine [direct assay: PMID 17475835]
- Tlr9 acts causally upstream of or within immune response [mutant phenotype: PMID 11130078]
- Tlr9 acts causally upstream of or within response to virus [mutant phenotype: PMID 14993594]
- Tlr9 acts causally upstream of or within regulation of dendritic cell cytokine production [direct assay: PMID 19047410]
- Tlr9 acts causally upstream of or within regulation of B cell activation [genetic interaction: PMID 23109291]
- Tlr9 acts causally upstream of or within defense response to virus [genetic interaction: PMID 18250457]
- Tlr9 has protein binding; input Cd300ld3 [physical interaction: PMID 21940676]
Other statements:
- Tlr9 (located in plasma membrane) [sequence similarity: PMID 11130078]